Organism: Lacticaseibacillus paracasei (strain ATCC 334 / BCRC 17002 / CCUG 31169 / CIP 107868 / KCTC 3260 / NRRL B-441) (Lactobacillus paracasei)

Sub-pathway: CoA from (R)-pantothenate
Step 1 of 5: Pantothenate kinase, gene coaA (LSEI_1980), UniProt Q036Y4, EC 2.7.1.33
  (R)-pantothenate + ATP = (R)-4'-phosphopantothenate + ADP + H(+) [RHEA:16373]
  Location: Cytoplasm
  Evidence for the pathway: by sequence model
Step 4 of 5: Phosphopantetheine adenylyltransferase, gene coaD (LSEI_1318), UniProt Q039M3, EC 2.7.7.3
  (R)-4'-phosphopantetheine + ATP + H(+) = 3'-dephospho-CoA + diphosphate [RHEA:19801]
  Cofactors: Mg(2+)
  Location: Cytoplasm
  Function: Reversibly transfers an adenylyl group from ATP to 4'-phosphopantetheine, yielding dephospho-CoA (dPCoA) and pyrophosphate.
  Evidence for the pathway: by sequence model

Pathway: coenzyme A biosynthesis (cofactor biosynthesis) in Lacticaseibacillus paracasei (strain ATCC 334 / BCRC 17002 / CCUG 31169 / CIP 107868 / KCTC 3260 / NRRL B-441) (Lactobacillus paracasei).
